Organism: Oryza sativa

Steps in order:

Step 1. Glutathione-disulfide reductase
Inputs: GSSG + NADPH + H+
Outputs: 2 GSH + NADP+
Compartment: cytosol
Enzyme or catalyst: Glutathione-disulfide reductase., glutathione-disulfide reductase (NADPH) activity (EC 1.8.1.7)
Glutathione disulfide is converted into glutathione by enzymatic activity of Glutathione-disulfide reductase.
Where:
  GSSG = glutathione disulfide(2-)
  GSH = glutathionate(1-)
  Glutathione-disulfide reductase. = any of glutathione-disulfide reductase (LOC_OS02G56850.1) (GRC2), glutathione-disulfide reductase (LOC_OS03G06740.1) (Os03g0163300)
Follows, from another pathway: Phospholipid-hydroperoxide glutathione peroxidase; glutathione peroxidase
Leads to: step 2
Leads on, in another pathway, to: Phospholipid-hydroperoxide glutathione peroxidase; glutathione peroxidase

Step 2. Protein-disulfide reductase (glutathione)
Inputs: 2 GSH + a classical dithiol glutaredoxin (oxidized)
Outputs: GSSG + a classical dithiol glutaredoxin (reduced)
Compartment: cytosol
Glutathione is converted into glutathione disulfide. The reaction can occur spontaneously.
Leads to: step 1

Members (2): GRC2, Os03g0163300

Name of the pathway: Glutathione redox reactions II
Plant Reactome R-OSA-1119298

Parent pathway: Cofactor biosyntheses

glutathione redox reactions II
Developed by Gramene.org